EC 6.3.5.4: asparagine synthase (glutamine-hydrolysing) (BRENDA) (part 3 of 5)
Reaction: ATP + L-aspartate + L-glutamine + H2O = AMP + diphosphate + L-asparagine + L-glutamate

Ciustea, M.; Gutierrez, J.A.; Abbatiello, S.E.; Eyler, J.R.; Richards, N.G. Efficient expression, purification, and characterization of C-terminally tagged, recombinant human asparagine synthetase (2005), Arch. Biochem. Biophys., 440, 18-27.
Organisms: Homo sapiens
Substrates and products: ATP + L-Asp + L-Gln -> AMP + diphosphate + Asn + Glu; ATP + L-Asp + NH3 -> AMP + diphosphate + Asn
KM: 0.08 mM for ATP (pH 8, reaction with glutamine, C-terminally tagged recombinant enzyme); 0.11 mM for ATP (pH 8, reaction with NH3, C-terminally tagged recombinant enzyme); 0.38 mM for aspartic acid (pH 8, reaction with glutamine, C-terminally tagged recombinant enzyme); 1.3 mM for L-aspartic acid (pH 8, reaction with NH3, C-terminally tagged recombinant enzyme); 1.7 mM for NH3 (pH 8, C-terminally tagged recombinant enzyme); 1.9 mM for L-glutamine (pH 8, C-terminally tagged recombinant enzyme)
kcat: 1.3 s-1 for L-aspartic acid (pH 8, reaction with glutamine, C-terminally tagged recombinant enzyme); 1.6 s-1 for ATP (pH 8, reaction with NH3, C-terminally tagged recombinant enzyme); 1.7 s-1 for glutamine (pH 8, C-terminally tagged recombinant enzyme); 1.7 s-1 for ATP (pH 8, reaction with glutamine, C-terminally tagged recombinant enzyme); 1.7 s-1 for L-aspartic acid (pH 8, reaction with NH3, C-terminally tagged recombinant enzyme); 1.8 s-1 for NH3 (pH 8, C-terminally tagged recombinant enzyme)
Source tissue: T-cell
Storage: -80°C, recombinant C-terminally tagged enzyme is stable on prolonged storage
Cloning: C-terminally tagged enzyme, baculovirus-based expression system, the recombinant enzyme is correctly processed, exhibits high activity and is stable on prolonged storage at -80°C

Al Sarraj, J.; Vinson, C.; Thiel, G. Regulation of asparagine synthetase gene transcription by the basic region leucine zipper transcription factors ATF5 and CHOP (2005), Biol. Chem., 386, 873-879.
Organisms: Homo sapiens
Natural substrates and products: ATP + L-Asp + L-Gln -> AMP + diphosphate + Asn + Glu (the basic region leucine zipper protein ATF5, a transcriptional activator, stimulates asparagine promoter/reporter gene transcription via the nutrient-sensing response unit)
Source tissue: hepatoma cell

Fresquet, V.; Thoden, J.B.; Holden, H.M.; Raushel, F.M. Kinetic mechanism of asparagine synthetase from Vibrio cholerae (2004), Bioorg. Chem., 32, 63-75.
Organisms: Vibrio cholerae serotype O1
Substrates and products: ATP + L-aspartate + L-glutamine -> AMP + diphosphate + L-asparagine + L-glutamate (the reaction sequence begins with the ordered addition of ATP and aspartate. Diphosphate is released, followed by the addition of ammonia and the release of asparagine and AMP. Glutamine is simultaneously hydrolyzed at a second site and the ammonia intermediate diffuses through an interdomain protein tunnel from the site of production to the site of utilization. The data are also consistent with the dead-end binding of asparagine to the glutamine binding site and diphosphate with free enzyme. The rate of hydrolysis of glutamine is largely independent of the activation of aspartate and thus the reaction rates at the two active sites are essentially uncoupled from one another)
Inhibitors (-): alpha,beta-methylene-ATP; Asn; diphosphate; L-cysteinesulfinic acid; L-glutamic acid gamma-methyl ester
Ki: 0.021 mM for diphosphate (Kis, versus ATP); 0.023 mM for Asn (Kis, versus Gln); 0.65 mM for diphosphate (Kii, versus Asp); 0.85 mM for diphosphate (Kii, versus NH3 or versus Gln); 0.85 mM for diphosphate (Kis, versus Asp); 1.1 mM for L-cysteine sulfinic acid (Kis, versus Asp); 1.1 mM for alpha,beta-methylene-ATP (Kis, versus ATP); 2.2 mM for L-cysteine sulfinic acid (Kii, versus NH3); 2.5 mM for L-cysteine sulfinic acid (Kii, versus ATP); 2.6 mM for alpha,beta-methylene-ATP (Kis or Kii, versus Asp); 3.2 mM for alpha,beta-methylene-ATP (Kii, versus Gln); 3.7 mM for alpha,beta-methylene-ATP (Kii, versus NH3); 6.4 mM for L-cysteine sulfinic acid (Kii, versus Gln); 6.5 mM for L-glutamic acid gamma-methyl ester (Kis, versus NH3); 7.2 mM for L-cysteine sulfinic acid (Kis, versus Gln); 8.9 mM for L-glutamic acid gamma-methyl ester (Kis, versus Gln); 27 mM for L-glutamic acid gamma-methyl ester (Kii, versus Asp); 29 mM for L-glutamic acid gamma-methyl ester (Kii, versus ATP)
kcat: 5.8 s-1 for ATP; 5.8 s-1 for L-asparagine; 5.8 s-1 for glutamine
Cloning: expression in Escherichia coli
Names used: AsnB; Asparagine synthetase B

Stams, W.A.; den Boer, M.L.; Holleman, A.; Appel, I.M.; Beverloo, H.B.; van Wering, E.R.; Janka-Schaub, G.E.; Evans, W.E.; Pieters, R. Asparagine synthetase expression is linked with L-asparaginase resistance in TEL-AML1-negative but not TEL-AML1-positive pediatric acute lymphoblastic leukemia (2005), Blood, 105, 4223-4225.
Organisms: Homo sapiens
Substrates and products: ATP + L-Asp + L-Gln -> AMP + diphosphate + Asn + Glu (resistance to L-asparaginase and relapse risk are associated with high expression of asparagine synthetase in TEL-AML1-negative but not in TEL-AML1-positive B-lineage acute lymphoblastic leukemia)
Source tissue: blood; bone marrow

Wang, H.; Liu, D.; Sun, J.; Zhang, A. Asparagine synthetase gene TaASN1 from wheat is up-regulated by salt stress, osmotic stress and ABA (2005), J. Plant Physiol., 162, 81-89.
Organisms: Triticum aestivum
Protein: enzyme form TaSN1; enzyme form TaSN2
Natural substrates and products: ATP + L-Asp + L-Gln -> AMP + diphosphate + Asn + Glu (TaASN1 is dramatically induced by salinity, osmotic stress and exogenous abscisic acid); ATP + L-Asp + L-Gln -> AMP + diphosphate + Asn + Glu (TaASN2 transcripts are very low in all detected tissues and conditions and are only slightly induced by abscisic acid in roots)
Source tissue: anther (TaASN1 is dramatically induced by salinity, osmotic stress and exogenous abscisic acid); anther (TaASN2 transcripts are very low); root (TaASN1 is dramatically induced by salinity, osmotic stress and exogenous abscisic acid); root (TaASN2 transcripts are very low); seedling (TaASN1 is dramatically induced by salinity, osmotic stress and exogenous abscisic acid); seedling (TaASN2 transcripts are very low); shoot (TaASN1 is dramatically induced by salinity, osmotic stress and exogenous abscisic acid); shoot (TaASN2 transcripts are very low); spike (TaASN2 transcripts are very low); spike (young, TaASN1 is dramatically induced by salinity, osmotic stress and exogenous abscisic acid)
Cloning: TaSN1 and TaSN2, expression in Escherichia coli; TaSN1, expression in Escherichia coli
Names used: TaSN1; TaSN2

Herrera-Rodriguez, M.B.; Maldonado, J.M.; Perez-Vicente, R. Role of asparagine and asparagine synthetase genes in sunflower (Helianthus annuus) germination and natural senescence (2006), J. Plant Physiol., 163, 1061-1070.
Organisms: Helianthus annuus
Protein: HAS1.1 (Q9LKQ9), HAS2 (Q9SP19), HAS1 (Q9SP20) (cultivar HA-89; HAS1.1 (Q9LKQ9): HAS1.1; HAS2 (Q9SP19): HAS2; HAS1 (Q9SP20): HAS1)
Natural substrates and products: Helianthus annuus contains three asparagine synthetase genes: HAS1, HAS1.1 and HAS2. Most of the asparagine newly synthesized for germination and cotyledon expansion is due to HAS2 activity, with little contribution of the other asparagine synthetase genes. All three genes work together to synthesize asparagine for leaf senescence
Source tissue: cotyledon; leaf
Names used: ASNS; Asparagine synthetase

Krejci, O.; Starkova, J.; Otova, B.; Madzo, J.; Kalinova, M.; Hrusak, O.; Trka, J. Upregulation of asparagine synthetase fails to avert cell cycle arrest induced by L-asparaginase in TEL/AML1-positive leukaemic cells (2004), Leukemia, 18, 434-441.
Organisms: Homo sapiens
Natural substrates and products: upregulation of asparagine synthetase fails to avert cell cycle arrest induced by L-asparaginase in TEL/AML1-positive leukaemic cells

Olea, F.; Perez-Garcia, A.; Canton, F.R.; Rivera, M.E.; Canas, R.; Avila, C.; Cazorla, F.M.; Canovas, F.M.; de Vicente, A. Up-regulation and localization of asparagine synthetase in tomato leaves infected by the bacterial pathogen Pseudomonas syringae (2004), Plant Cell Physiol., 45, 770-780.
Organisms: Solanum lycopersicum
Source tissue: leaf (upregulation in leaves infected by the bacterial pathogen Pseudomonas syringae, high activity in phloem cells of the main vascular bundles and in secondary veins of the leaf blade)

Herrera-Rodriguez, M.B.; Maldonado, J.M.; Perez-Vicente, R. Light and metabolic regulation of HAS1, HAS1.1 and HAS2, three asparagine synthetases genes in Helianthus anuus (2004), Plant Physiol. Biochem., 42, 511-518.
Organisms: Helianthus annuus
Natural substrates and products: ATP + L-Asp + L-Gln -> AMP + diphosphate + L-Asn + L-Glu (light, carbon and nitrogen availability control asparagine synthesis in sunflower by regulating three aspargine synthetase coding genes. HAS2 expression requires light and is positively affected by sucrose. HAS1 and HAS1.1 expression is dependent on nitrogen availability, while HAS2 transcripts are still found in N-starved plants. High ammonium level induces all three asparagine synthetase genes and partially reverts sucrose repression of HAS1 and HAS1.1)
Source tissue: leaf; root

Galvez-Valdivieso, G.; Osuna, D.; Maldonado, J.M.; Pineda, M.; Aguilar, M. Purification of a functional asparagine synthetase (PVAS2) from common bean (Phaseolus vulgaris), a protein predominantly found in root tissues (2004), Plant Sci., 168, 89-94.
Organisms: Phaseolus vulgaris
Natural substrates and products: ATP + L-aspartate + L-glutamine -> AMP + diphosphate + L-asparagine + L-glutamate (the enzyme might play a functional role in nitrogen translocation from root to aerial organs in Phaseolus vulgaris)
Substrates and products: ATP + L-aspartate + L-glutamine -> AMP + diphosphate + L-asparagine + L-glutamate
Source tissue: root (of mature plants); root nodule (detection in early stages of nodule development, no detection in nodules that have become competent for nitrogen fixation)
Cloning: PVAS2 is cloned into the expression vector pGEXKG and overexpressed as a glutathione S-transferase fusion protein. PVAS2 is cloned into pUC18, expression in Escherichia coli asparagine-auxotroph ER4813
Purification: recombinant
Names used: Asparagine synthetase; PVAS2; type -II asparagine synthetase

Reinert, R.B.; Oberle, L.M.; Wek, S.A.; Bunpo, P.; Wang, X.P.; Mileva, I.; Goodwin, L.O.; Aldrich, C.J.; Durden, D.L.; McNurlan, M.A.; Wek, R.C.; Anthony, T.G. Role of glutamine depletion in directing tissue-specific nutrient stress responses to L-asparaginase (2006), J. Biol. Chem., 281, 31222-31233.
Organisms: Escherichia coli
Names used: L-asparaginase

Richards, N.G.; Kilberg, M.S. Asparagine synthetase chemotherapy (2006), Annu. Rev. Biochem., 75, 629-654.
Organisms: Escherichia coli, Homo sapiens
Substrates and products: ATP + L-Asp + L-Gln -> AMP + diphosphate + L-Asn + L-Glu [Escherichia coli]; ATP + L-aspartate + L-glutamine + H2O -> AMP + diphosphate + L-asparagine + L-glutamate [Homo sapiens]
Cofactors: ATP [Escherichia coli]
Activators (+): Phytohemagglutinin [Homo sapiens]
Inhibitors (-): beta-asparaginyladenylate [Homo sapiens]; mupirocin [Homo sapiens]; phosmidosine [Homo sapiens]; sulfoximine adenylate (most potent inhibitor) [Homo sapiens]
Ki: 0.000285 mM for sulfoximine adenylate [Homo sapiens]
Source tissue: leukemia cell [Homo sapiens]; MOLT-4 cell [Homo sapiens]
Variants: E348D (mutant forms two molecules of diphosphate per asparagine) [Escherichia coli]
Names used: AS-B [Escherichia coli]; ASNS [Homo sapiens]; Asparagine synthetase [Escherichia coli]; asparagine synthetase, glutamine-dependent [Homo sapiens]

Li, K.K.; Beeson, W.T.; Ghiviriga, I.; Richards, N.G. A convenient gHMQC-based NMR assay for investigating ammonia channeling in glutamine-dependent amidotransferases: studies of Escherichia coli asparagine synthetase B (2007), Biochemistry, 46, 4840-4849.
Organisms: Escherichia coli
Protein: asnB (P22106)
Inhibitors (-): L-asparagine has no significant impact on the ammonia-dependent synthetase activity at 1 mM
Names used: ASNS; Asparagine synthetase B; glutamine-dependent amidotransferase

Leslie, M.; Case, M.C.; Hall, A.G.; Coulthard, S.A. Expression levels of asparagine synthetase in blasts from children and adults with acute lymphoblastic leukaemia (2006), Br. J. Haematol., 132, 740-742.
Organisms: Homo sapiens
Source tissue: bone marrow; lymphoblastic leukemia cell line
Names used: Asparagine synthetase

Cui, H.; Darmanin, S.; Natsuisaka, M.; Kondo, T.; Asaka, M.; Shindoh, M.; Higashino, F.; Hamuro, J.; Okada, F.; Kobayashi, M.; Nakagawa, K.; Koide, H.; Kobayashi, M. Enhanced expression of asparagine synthetase under glucose-deprived conditions protects pancreatic cancer cells from apoptosis induced by glucose deprivation and cisplatin (2007), Cancer Res., 67, 3345-3355.
Organisms: Homo sapiens
Protein: ASNS (P08243)
Source tissue: BxPC-3 cell; MiaPaCa-2 cell; pancreatic cancer cell; PCI-43 cell
Molecular weight: 64000 Da (SDS-PAGE)
Names used: ASNS; Asparagine synthetase

Iwamoto, S.; Mihara, K.; Downing, J.R.; Pui, C.H.; Campana, D. Mesenchymal cells regulate the response of acute lymphoblastic leukemia cells to asparaginase (2007), J. Clin. Invest., 117, 1049-1057.
Organisms: Homo sapiens
Source tissue: lymphoblastic leukemia cell (high expression in T-lineage and low expression in B-lineage); mesenchymal stem cell (higher expression than in lymphoblastic leukemia cells)
Names used: ASNS; Asparagine synthetase

Chen, H.; Kilberg, M.S. Alignment of the transcription start site coincides with increased transcriptional activity from the human asparagine synthetase gene following amino acid deprivation of HepG2 cells (2006), J. Nutr., 136, 2463-2467.
Organisms: Homo sapiens
Source tissue: Hep-G2 cell; hepatoma cell
Names used: ASNS; Asparagine synthetase

Fujita, Y.; Ito, M.; Nozawa, Y.; Yoneda, M.; Oshida, Y.; Tanaka, M. CHOP (C/EBP homologous protein) and ASNS (asparagine synthetase) induction in cybrid cells harboring MELAS and NARP mitochondrial DNA mutations (2007), Mitochondrion, 7, 80-88.
Organisms: Homo sapiens
Localisation: mitochondrion
Source tissue: 143B cell; osteosarcoma cell
Names used: ASNS; Asparagine synthetase

Lorenzi, P.L.; Reinhold, W.C.; Rudelius, M.; Gunsior, M.; Shankavaram, U.; Bussey, K.J.; Scherf, U.; Eichler, G.S.; Martin, S.E.; Chin, K.; Gray, J.W.; Kohn, E.C.; Horak, I.D.; Von Hoff, D.D.; Raffeld, M.; Goldsmith, P.K.; Caplen, N.J.; Weinstein, J.N. Asparagine synthetase as a causal, predictive biomarker for L-asparaginase activity in ovarian cancer cells (2006), Mol. Cancer Ther., 5, 2613-2623.
Organisms: Homo sapiens
Source tissue: ovary cancer cell; OVCAR-8 cell
Names used: ASNS; Asparagine synthetase

Su, N.; Pan, Y.X.; Zhou, M.; Harvey, R.C.; Hunger, S.P.; Kilberg, M.S. Correlation between asparaginase sensitivity and asparagine synthetase protein content, but not mRNA, in acute lymphoblastic leukemia cell lines (2008), Pediatr. Blood Cancer, 50, 274-279.
Organisms: Homo sapiens
Source tissue: ALL cell line; leukemia cell line; lymphoblast
Names used: ASNase

Herrera-Rodriguez, M.B.; Perez-Vicente, R.; Maldonado, J. Expression of asparagine synthetase genes in sunflower (Helianthus annuus) under various environmental stresses (2007), Plant Physiol. Biochem., 45, 33-38.
Organisms: Helianthus annuus
Protein: cultivar HA-89
Metals and ions: Cu2+ (0.02 mM, induces expression of the enzyme); Na+ (150 mM, induces expression of the enzyme)
Activators (+): mannitol (300 mM, induces expression of the enzyme)
Source tissue: leaf; root
Thermal stability: 40 °C (the expression is dramatically decreased at 40°C)
Names used: Asparagine synthetase

Canas, R.A.; de la Torre, F.; Canovas, F.M.; Canton, F.R. High levels of asparagine synthetase in hypocotyls of pine seedlings suggest a role of the enzyme in re-allocation of seed-stored nitrogen (2006), Planta, 224, 83-95.
Organisms: Pinus sylvestris
Protein: asn1 (Q6HA26)
Source tissue: cotyledon; hypocotyl
Molecular weight: 65500 Da (SDS-PAGE)
Thermal stability: 40 °C (the expression is dramatically decreased at 40°C)
Organic solvents: SDS (proteins are always extracted in buffer with 2% SDS, otherwise a high degree of degradation is detected)
Cloning: expressed in Escherichia coli
Names used: AS1; Asparagine synthetase

Bai, L.; Jiang, R.; Shan, J.; Guo, L.; Zhang, Y.; Zhang, R.; Li, Y. Purification, characterization and functional analysis of asparagine synthetase encoding by ste10 gene in Ebosin biosynthesis of Streptomyces sp. 139 (2008), Enzyme Microb. Technol., 42, 548-553.
Organisms: Streptomyces sp.
Protein: ste10 (Q8KN11)
Substrates and products: ATP + L-Asp + L-Gln -> AMP + diphosphate + Asn + Glu
KM: 0.9 mM for L-Asp (pH 7.4, 37°C)
Variants: after ste10 gene knock-out, the monosaccharide composition of the exopolysaccharide produced by the mutant is changed in comparison with that of native exopolysaccharide Ebosin while its antagonist activity for IL-1R decreases significantly
Subunits: x * 70000, SDS-PAGE and calculated, His-tagged protein
Molecular weight: 70000 Da (x * 70000, SDS-PAGE and calculated, His-tagged protein)
pH optimum: 7.4
Temperature optimum: 37 °C
Cloning: expression in Escherichia coli
Purification: recombinant protein
Names used: Ste10

Silvente, S.; Reddy, P.M.; Khandual, S.; Blanco, L.; Alvarado-Affantranger, X.; Sanchez, F.; Lara-Flores, M. Evidence for sugar signalling in the regulation of asparagine synthetase gene expressed in Phaseolus vulgaris roots and nodules (2008), J. Exp. Bot., 59, 1279-1294.
Organisms: Phaseolus vulgaris
Protein: A9XS73 (A9XS73: cv. Negro Jamapa, gene NAS2)
Natural substrates and products: ATP + L-aspartate + L-glutamine + H2O -> AMP + diphosphate + L-asparagine + L-glutamate; role for hexokinase in the sugar-sensing mechanism that regulates PvNAS2 expression in roots, downregulation of the asparagine synthetase enzyme and concomitantly asparagine production. Thereby a favourable environment is created for the efficient transfer of the amido group of glutamine for the synthesis of purines, and then ureide generation.
Cofactors: ATP
Metals and ions: Mg2+
Activators (+): addition of sugars to the plants, mainly glucose, induces the enzymes leading to the increased asparagine production
Inhibitors (-): PvNAS2 is downregulated when carbon availability is reduced in nodules
Source tissue: root (expression of PvNAS2 in roots is confined to vascular bundles and meristematic tissues, while in root nodules its expression is solely localized to vascular traces and outer cortical cells encompassing the central nitrogen-fixing zone, but never detected in either infected or non-infected cells located in the central region of the nodule); root (high expression, confined to vascular bundles and meristematic tissues); root nodule (expression of PvNAS2 in roots is confined to vascular bundles and meristematic tissues, while in root nodules its expression is solely localized to vascular traces and outer cortical cells encompassing the central nitrogen-fixing zone, but never detected in either infected or non-infected cells located in the central region of the nodule); root nodule (mainly induced during the early days of nitrogen fixation, confined to vascular traces and outer cortical cells. Down-regulation when carbon availability is reduced, while the addition of sugars to the plants induces expression)
Cloning: gene NAS2, DNA and mino acid sequence determination and analysis, promoter determination, tissue expression analysis, overview
Names used: asparagine amidotransferase; Asparagine synthetase; NAS2

Abbatiello, S.E.; Pan, Y.X.; Zhou, M.; Wayne, A.S.; Veenstra, T.D.; Hunger, S.P.; Kilberg, M.S.; Eyler, J.R.; Richards, N.G.; Conrads, T.P. Mass spectrometric quantification of asparagine synthetase in circulating leukemia cells from acute lymphoblastic leukemia patients (2008), J. Proteomics, 71, 61-70.
Organisms: Homo sapiens
Protein: ASNS (P08243) (patients with acute lymphoblastic leukemia)
Source tissue: JURKAT cell; K-562 cell; MOLT-4 cell; NALM-6 cell; RCH-ACV cell; REH cell
Application: analysis (mass spectrometry-based procedure for the direct quantification of asparagine synthetase protein concentration in complex sample mixtures. Assay is able to distinguish samples from transformed cell lines that express the enzyme over a wide dynamic range of concentration. The method directly detects asparagine synthetase protein, use in blast samples from patients with acute lymphoblastic leukemia); medicine (mass spectrometry-based procedure for the direct quantification of asparagine synthetase protein concentration in complex sample mixtures. Assay is able to distinguish samples from transformed cell lines that express the enzyme over a wide dynamic range of concentration. The method directly detects asparagine synthetase protein, use in blast samples from patients with acute lymphoblastic leukemia)

Parra-Peralbo, E.; Pineda, M.; Aguilar, M. PVAS3, a class-II ubiquitous asparagine synthetase from the common bean (Phaseolus vulgaris) (2009), Mol. Biol. Rep., 36, 2249-2258.
Organisms: Phaseolus vulgaris
Protein: as3 (B3KYI2)
Source tissue: isoform PvAs3 is ubiquitously expressed and not repressed by light
Variants: PvAs3 is able to complement Escherichia coli asparagine auxotroph strain ER
Subunits: x * 64678, calculated
Molecular weight: 64678 Da (x * 64678, calculated)
pI: 6.5 (calculated)

Lorenzi, P.L.; Llamas, J.; Gunsior, M.; Ozbun, L.; Reinhold, W.C.; Varma, S.; Ji, H.; Kim, H.; Hutchinson, A.A.; Kohn, E.C.; Goldsmith, P.K.; Birrer, M.J.; Weinstein, J.N. Asparagine synthetase is a predictive biomarker of L-asparaginase activity in ovarian cancer cell lines (2008), Mol. Cancer Ther., 7, 3123-3128.
Organisms: Homo sapiens
Protein: ASNS (P08243)
Source tissue: analysis of mRNA expression in 19 ovarian cancer cell lines
Application: medicine (analysis of asparagine synthetase mRNA expression in 19 ovarian cancer cell lines. L-Asparaginase activity is only weakly correlated with asparagine synthetase mRNA expression, while asparagine synthetase protein expression measured by liquid-phase immunoassay exhibits a much stronger correlation)

Antunes, F.; Aguilar, M.; Pineda, M.; Sodek, L. Nitrogen stress and the expression of asparagine synthetase in roots and nodules of soybean (Glycine max) (2008), Physiol. Plant., 133, 736-743.
Organisms: Glycine max
Protein: sas3 (Q14SM9) (isoforms SAS1, SAS2; sas3 (Q14SM9): isoform SAS3)
Source tissue: root (expression after cultivation on nitrate. Expression of the gene is reduced to very low levels within days after submitting the plants to a N-free medium. The subsequent return to a complete medium, containing nitrate restores expression of all three genes. High and low expression of genes in the roots are associated with high and low ratios of Asn/Asp transported to the shoot through xylem); root (expression of isoforms SAS1, SAS2 after cultivation on nitrate. Expression of the genes is reduced to very low levels within days after submitting the plants to a N-free medium. The subsequent return to a complete medium, containing nitrate restores expression of all three genes. High and low expression of genes in the roots are associated with high and low ratios of Asn/Asp transported to the shoot through xylem); root nodule (expression in absence of nitrate); root nodule (expression of isoforms SAS1, SAS2 in absence of nitrate)

Rommens, C.M.; Yan, H.; Swords, K.; Richael, C.; Ye, J. Low-acrylamide French fries and potato chips (2008), Plant Biotechnol. J., 6, 843-853.
Organisms: Solanum tuberosum
Protein: isoforms StAs1 and StAs2
Variants: design of a silencing construct that simultaneously targets the expression of both isoforms StAs1and StAs2. Tubers of the transformed intragenic plants contain up to 20fold reduced levels of free asparagine. This coincides with a small increase in the formation of glutamine and does not affect tuber shape or yield. Heat-processed products derived from the low-asparagine tubers are indistinguishable from their untransformed counterparts in terms of sensory characteristics. However, both French fries and potato chips accumulate as little as 5% of the acrylamide present in wild-type controls
Application: nutrition (design of a silencing construct that simultaneously targets the expression of both isoforms StAs1and StAs2. Tubers of the transformed intragenic plants contain up to 20fold reduced levels of free asparagine. This coincides with a small increase in the formation of glutamine and does not affect tuber shape or yield. Heat-processed products derived from the low-asparagine tubers are indistinguishable from their untransformed counterparts in terms of sensory characteristics. However, both French fries and potato chips accumulate as little as 5% of the acrylamide present in wild-type controls)

Meyer, M.E.; Gutierrez, J.A.; Raushel, F.M.; Richards, N.G. A conserved glutamate controls the commitment to acyl-adenylate formation in asparagine synthetase (2010), Biochemistry, 49, 9391-9401.
Organisms: Escherichia coli
Substrates and products: ATP + L-Asp + L-Gln -> AMP + diphosphate + L-Asn + L-Glu; ATP + L-Asp + L-Gln + H2O -> AMP + diphosphate + L-Asn + L-Glu; ATP + L-Asp + NH3 -> AMP + diphosphate + L-Asn
Metals and ions: Mg2+
KM: 0.013 mM for ATP (mutant E348D, glutamine-dependent activity, pH 8.0, 37°C); 0.013 mM for ATP (mutant E348D, synthetase activity, glutamine-dependent activity, 20 mM L-Gln, pH 8.0, 37°C); 0.03 mM for ATP (mutant E348D, ammonia-dependent activity, pH 8.0, 37°C); 0.03 mM for ATP (mutant E348D, synthetase activity, ammonia-dependent activity, 100 mM NH4Cl, pH 8.0, 37°C); 0.1 mM for ATP (wild-type, glutamine-dependent activity, pH 8.0, 37°C); 0.1 mM for ATP (wild-type, synthetase activity, glutamine-dependent activity, 20 mM L-Gln, pH 8.0, 37°C); 0.11 mM for ATP (wild-type, ammonia-dependent activity, pH 8.0, 37°C); 0.11 mM for ATP (wild-type, synthetase activity, ammonia-dependent activity, 100 mM NH4Cl, pH 8.0, 37°C); 0.13 mM for L-Asp (mutant E348D, glutamine-dependent activity, pH 8.0, 37°C); 0.13 mM for L-Asp (mutant E348D, synthetase activity, glutamine-dependent activity, 20 mM L-Gln, pH 8.0, 37°C); 0.23 mM for L-Asp (mutant E348D, ammonia-dependent activity, pH 8.0, 37°C); 0.23 mM for L-Asp (mutant E348D, synthetase activity, ammonia-dependent activity, 100 mM NH4Cl, pH 8.0, 37°C); 0.58 mM for L-Asp (wild-type, glutamine-dependent activity, pH 8.0, 37°C); 0.58 mM for L-Asp (wild-type, synthetase activity, glutamine-dependent activity, 20 mM L-Gln, pH 8.0, 37°C); 1.1 mM for L-Gln (mutant E348D, glutaminase activity, pH 8.0, 37°C, 5 mM ATP present); 1.2 mM for L-Asp (wild-type, ammonia-dependent activity, pH 8.0, 37°C); 1.2 mM for L-Asp (wild-type, synthetase activity, ammonia-dependent activity, 100 mM NH4Cl, pH 8.0, 37°C); 1.7 mM for L-Gln (wild-type, glutaminase activity, pH 8.0, 37°C, 5 mM ATP present); 2.7 mM for L-Gln (mutant E348D, glutaminase activity, pH 8.0, 37°C, ATP absent); 3.5 mM for L-Gln (mutant E348A, glutaminase activity, pH 8.0, 37°C, 5 mM ATP present); 3.9 mM for L-Gln (mutant E348Q, glutaminase activity, pH 8.0, 37°C, 5 mM ATP present); 5 mM for L-Gln (wild-type, glutaminase activity, pH 8.0, 37°C, ATP absent); 5.8 mM for L-Gln (mutant E348A, glutaminase activity, pH 8.0, 37°C, ATP absent); 9 mM for L-Gln (mutant E348Q, glutaminase activity, pH 8.0, 37°C, ATP absent)
kcat: 0.3 s-1 for L-Asp (mutant E348D, ammonia-dependent activity, pH 8.0, 37°C); 0.3 s-1 for L-Asp (mutant E348D, synthetase activity, ammonia-dependent activity, 100 mM NH4Cl, pH 8.0, 37°C); 0.43 s-1 for ATP (mutant E348D, ammonia-dependent activity, pH 8.0, 37°C); 0.43 s-1 for ATP (mutant E348D, synthetase activity, ammonia-dependent activity, 100 mM NH4Cl, pH 8.0, 37°C); 0.45 s-1 for L-Asp (mutant E348D, glutamine-dependent activity, pH 8.0, 37°C); 0.45 s-1 for L-Asp (mutant E348D, synthetase activity, glutamine-dependent activity, 20 mM L-Gln, pH 8.0, 37°C); 0.51 s-1 for ATP (mutant E348D, glutamine-dependent activity, pH 8.0, 37°C); 0.51 s-1 for ATP (mutant E348D, synthetase activity, glutamine-dependent activity, 20 mM L-Gln, pH 8.0, 37°C); 0.67 s-1 for L-Asp (wild-type, glutamine-dependent activity, pH 8.0, 37°C); 0.67 s-1 for L-Asp (wild-type, synthetase activity, glutamine-dependent activity, 20 mM L-Gln, pH 8.0, 37°C); 0.75 s-1 for L-Asp (wild-type, ammonia-dependent activity, pH 8.0, 37°C); 0.75 s-1 for L-Asp (wild-type, synthetase activity, ammonia-dependent activity, 100 mM NH4Cl, pH 8.0, 37°C); 0.9 s-1 for ATP (wild-type, glutamine-dependent activity, pH 8.0, 37°C); 0.9 s-1 for ATP (wild-type, synthetase activity, glutamine-dependent activity, 20 mM L-Gln, pH 8.0, 37°C); 0.96 s-1 for ATP (wild-type, ammonia-dependent activity, pH 8.0, 37°C); 0.96 s-1 for ATP (wild-type, synthetase activity, ammonia-dependent activity, 100 mM NH4Cl, pH 8.0, 37°C); 4 s-1 for L-Gln (mutant E348Q, glutaminase activity, pH 8.0, 37°C, ATP absent); 4.1 s-1 for L-Gln (mutant E348D, glutaminase activity, pH 8.0, 37°C, ATP absent); 4.45 s-1 for L-Gln (mutant E348Q, glutaminase activity, pH 8.0, 37°C, 5 mM ATP present); 5.8 s-1 for L-Gln (mutant E348A, glutaminase activity, pH 8.0, 37°C, 5 mM ATP present); 6.2 s-1 for L-Gln (wild-type, glutaminase activity, pH 8.0, 37°C, ATP absent); 6.37 s-1 for L-Gln (mutant E348A, glutaminase activity, pH 8.0, 37°C, ATP absent); 6.6 s-1 for L-Gln (wild-type, glutaminase activity, pH 8.0, 37°C, 5 mM ATP present); 10.02 s-1 for L-Gln (mutant E348D, glutaminase activity, pH 8.0, 37°C, 5 mM ATP present)
kcat/KM: 0.45 mM-1 s-1 for L-Gln (mutant E348Q, glutaminase activity, pH 8.0, 37°C, ATP absent); 0.63 mM-1 s-1 for L-Asp (wild-type, ammonia-dependent activity, pH 8.0, 37°C); 0.63 mM-1 s-1 for L-Asp (wild-type, synthetase activity, ammonia-dependent activity, 100 mM NH4Cl, pH 8.0, 37°C); 1.1 mM-1 s-1 for L-Gln (mutant E348A, glutaminase activity, pH 8.0, 37°C, ATP absent); 1.14 mM-1 s-1 for L-Gln (mutant E348Q, glutaminase activity, pH 8.0, 37°C, 5 mM ATP present); 1.19 mM-1 s-1 for L-Gln (wild-type, glutaminase activity, pH 8.0, 37°C, ATP absent); 1.2 mM-1 s-1 for L-Asp (wild-type, glutamine-dependent activity, pH 8.0, 37°C); 1.2 mM-1 s-1 for L-Asp (wild-type, synthetase activity, glutamine-dependent activity, 20 mM L-Gln, pH 8.0, 37°C); 1.3 mM-1 s-1 for L-Asp (mutant E348D, ammonia-dependent activity, pH 8.0, 37°C); 1.3 mM-1 s-1 for L-Asp (mutant E348D, synthetase activity, ammonia-dependent activity, 100 mM NH4Cl, pH 8.0, 37°C); 1.51 mM-1 s-1 for L-Gln (mutant E348D, glutaminase activity, pH 8.0, 37°C, ATP absent); 1.66 mM-1 s-1 for L-Gln (mutant E348A, glutaminase activity, pH 8.0, 37°C, 5 mM ATP present); 3.4 mM-1 s-1 for L-Asp (mutant E348D, glutamine-dependent activity, pH 8.0, 37°C); 3.45 mM-1 s-1 for L-Asp (mutant E348D, synthetase activity, glutamine-dependent activity, 20 mM L-Gln, pH 8.0, 37°C); 3.88 mM-1 s-1 for L-Gln (wild-type, glutaminase activity, pH 8.0, 37°C, 5 mM ATP present); 8.7 mM-1 s-1 for ATP (wild-type, ammonia-dependent activity, pH 8.0, 37°C); 8.7 mM-1 s-1 for ATP (wild-type, synthetase activity, ammonia-dependent activity, 100 mM NH4Cl, pH 8.0, 37°C); 9 mM-1 s-1 for ATP (wild-type, glutamine-dependent activity, pH 8.0, 37°C); 9 mM-1 s-1 for ATP (wild-type, synthetase activity, glutamine-dependent activity, 20 mM L-Gln, pH 8.0, 37°C); 9.1 mM-1 s-1 for L-Gln (mutant E348D, glutaminase activity, pH 8.0, 37°C, 5 mM ATP present); 14.3 mM-1 s-1 for ATP (mutant E348D, ammonia-dependent activity, pH 8.0, 37°C); 14.3 mM-1 s-1 for ATP (mutant E348D, synthetase activity, ammonia-dependent activity, 100 mM NH4Cl, pH 8.0, 37°C); 39.2 mM-1 s-1 for ATP (mutant E348D, glutamine-dependent activity, pH 8.0, 37°C); 39.2 mM-1 s-1 for ATP (mutant E348D, synthetase activity, glutamine-dependent activity, 20 mM L-Gln, pH 8.0, 37°C)
Variants: E348A (mutant exhibits similar glutaminase activity to the wild-type enzyme in the absence of ATP, but is not capable of catalyzing asparagine formation when glutamine is employed as a nitrogen source); E348A (mutant shows similar glutaminase activity to the wild-type enzyme in the absence of ATP, mutant is not capable of catalyzing asparagine formation when glutamine is employed as a nitrogen source, mutant shows no synthetase activity, ATP-dependent stimulation of glutaminase activity is less than that of wild-type enzyme); E348D (mutant exhibits similar glutaminase activity to the wild-type enzyme in the absence of ATP and is capable of catalyzing asparagine formation when glutamine is employed as a nitrogen source. Formation of the beta-aspartyl-AMP intermediate, and therefore the eventual production of asparagine, is dependent on the presence of a carboxylate side chain at this position in the synthetase active site. In addition, E348 may also play a role in mediating the conformational changes needed to coordinate, albeit weakly, the glutaminase and synthetase activities of the enzyme and to establish the structural integrity of the intramolecular tunnel along which ammonia is translocated); E348D (mutant shows similar glutaminase activity to the wild-type enzyme in the absence of ATP, mutant is capable of catalyzing asparagine formation when glutamine is employed as a nitrogen source, glutaminase activity of the E348D mutant is stimulated more than 6fold relative to wild-type by the presence of 5 mM ATP, a 5fold decrease in the Km value for aspartate is observed for both the glutamine- and ammonia-dependent synthetase reactions, together with a kcat that is half of that observed for the wildtype enzyme); E348Q (mutant exhibits similar glutaminase activity to the wild-type enzyme in the absence of ATP, but is not capable of catalyzing asparagine formation when glutamine is employed as a nitrogen source); E348Q (mutant shows similar glutaminase activity to the wild-type enzyme in the absence of ATP, mutant is not capable of catalyzing asparagine formation when glutamine is employed as a nitrogen source, mutant shows no synthetase activity, ATP-dependent stimulation of glutaminase activity is less than that of wild-type enzyme)
pH optimum: 8 (assay at)
Temperature optimum: 37 °C (assay at)
Cloning: expressed in Escherichia coli as a His-tagged fusion protein
Purification: using Ni-NTA chromatography
Names used: AS-B; Asparagine synthetase